Organism: Corynebacterium kroppenstedtii DSM 44385
Source: RegPrecise 3
Regulator type: RNA regulatory element
Size: 10 genes in 3 operons
Method: comparative genomics reconstruction; positions are relative to the first gene's start codon

Regulated operons:
- thiC-thiE. Element: CACGACCCCACGGGA... at -106 (score 52.8). Genes: thiC (ckrop_1709): Phosphomethylpyrimidine synthase; thiE (ckrop_1710): Thiamin-phosphate pyrophosphorylase (EC 2.5.1.3).
- thiO-thiS-thiG-thiF. Element: ATCGTCGACCTACGG... at -26 (score 54.2). Genes: thiO (ckrop_1717): Glycine oxidase ThiO (EC 1.4.3.19); thiS (ckrop_1716): Sulfur carrier protein ThiS; thiG (ckrop_1715): Thiazole synthase; thiF (ckrop_1714): Sulfur carrier protein adenylyltransferase ThiF.
- ykoE-ykoD-ykoC-hmpK. Element: CAGTACTTCGCGGGA... at -163 (score 47.6). Genes: ykoE (ckrop_0610): Substrate-specific component YkoE of thiamin-regulated ECF transporter for HydroxyMethylPyrimidine; ykoD (ckrop_0611): Duplicated ATPase component YkoD of energizing module of thiamin-regulated ECF transporter for HydroxyMethylPyrimidine; ykoC (ckrop_0612): Transmembrane component YkoC of energizing module of thiamin-regulated ECF transporter for HydroxyMethylPyrimidine; hmpK (ckrop_0613): predicted hydroxymethylpyrimidine kinase.

Regulon: TPP regulon
Biological process: Thiamine biosynthesis
Effector: Thiamine pyrophosphate
Regulator family: RF00059
Regulog: TPP - Corynebacteriaceae
